Curated chemical-gene interactions, Comparative Toxicogenomics Database (part 6 of 6)
Organism: Homo sapiens

- [the compound results in decreased lipid homeostasis] which results in increased abundance of acylcarnitine, in Hepatocytes, Cell Line, Tumor (PMID 32353385)
- [the compound results in decreased lipid homeostasis] which results in increased abundance of Cholesterol Esters, in Hepatocytes, Cell Line, Tumor (PMID 32353385)
- [the compound results in decreased lipid homeostasis] which results in increased abundance of Diglycerides, in Hepatocytes, Cell Line, Tumor (PMID 32353385)
- [the compound results in decreased lipid homeostasis] which results in increased abundance of Triglycerides, in Hepatocytes, Cell Line, Tumor (PMID 32353385)
- the compound affects lipid oxidation, in MCF-7 Cells (PMID 36328110)
- the compound affects lipid oxidation, in Breast, Cell Line, Tumor (PMID 36328110)
- [the compound affects lipid oxidation] which results in decreased abundance of Lipid Peroxides, in MCF-7 Cells (PMID 36328110)
- [the compound affects lipid oxidation] which results in decreased abundance of Lipid Peroxides, in Breast, Cell Line, Tumor (PMID 36328110)
- the compound affects luteinization, in Luteal Cells (PMID 26161573)
- [the compound affects miRNA transport] which affects the expression of MIRLET7C, in Follicular Fluid, Extracellular Vesicles (PMID 30481674)
- [[the compound results in increased abundance of mono(2-ethyl-5-hydroxyhexyl) phthalate] which affects miRNA transport] which affects the expression of MIRLET7C, in Follicular Fluid, Extracellular Vesicles (PMID 30481674)
- [[the compound results in increased abundance of mono(2-ethyl-5-oxohexyl)phthalate] which affects miRNA transport] which affects the expression of MIRLET7C, in Follicular Fluid, Extracellular Vesicles (PMID 30481674)
- [[the compound results in increased abundance of mono-(2-ethylhexyl)phthalate] which affects miRNA transport] which affects the expression of MIR106B, in Follicular Fluid, Extracellular Vesicles (PMID 30481674)
- [[the compound results in increased abundance of mono-(2-ethylhexyl)phthalate] which affects miRNA transport] which affects the expression of MIR15B, in Follicular Fluid, Extracellular Vesicles (PMID 30481674)
- [[the compound results in increased abundance of mono-(2-ethylhexyl)phthalate] which affects miRNA transport] which affects the expression of MIR374A, in Follicular Fluid, Extracellular Vesicles (PMID 30481674)
- the compound affects mitochondrion organization, in Hep G2 Cells, Mitochondria (PMID 34822940)
- [the compound results in increased negative regulation of mitotic cell cycle] which results in decreased mitotic S phase, in Embryoid Bodies, Cell Line (PMID 31163220)
- the compound results in increased negative regulation of autophagy, in Bone Marrow, Cell Line, Tumor (PMID 38488668)
- the compound promotes the reaction [Oleic Acid results in increased negative regulation of cell growth], in Hep G2 Cells (PMID 27996362)
- the compound inhibits the reaction [Camptothecin results in increased negative regulation of cell population proliferation], in MCF-7 Cells (PMID 30720231)
- the compound results in increased negative regulation of cell population proliferation, in Hep G2 Cells (PMID 31228551)
- the compound results in increased negative regulation of cell population proliferation, in Hepatocytes, Cell Line, Tumor (PMID 32353385)
- the compound results in increased negative regulation of cell population proliferation, in Neural Stem Cells (PMID 32949729)
- the compound results in increased negative regulation of cell population proliferation, in Placenta, Cell Line, Tumor (PMID 31771930)
- ESR1 promotes the reaction [the compound inhibits the reaction [Camptothecin results in increased negative regulation of cell population proliferation]], in MCF-7 Cells (PMID 30720231)
- [the compound results in increased abundance of mono(2-ethyl-5-hydroxyhexyl) phthalate] which results in increased negative regulation of flagellated sperm motility, in Semen, Spermatozoa (PMID 24140385)
- [the compound results in increased abundance of mono-(2-ethylhexyl)phthalate] which results in increased negative regulation of flagellated sperm motility, in Semen, Spermatozoa (PMID 24140385)
- the compound results in increased negative regulation of G1/S transition of mitotic cell cycle, in Prostate, Cell Line, Tumor (PMID 25369342)
- the compound results in increased negative regulation of G1/S transition of mitotic cell cycle, in Granulosa Cells, Cells, Cultured (PMID 31709857)
- the compound results in increased negative regulation of lysosomal protein catabolic process, in Bone Marrow, Cell Line, Tumor (PMID 38488668)
- TFEB protein inhibits the reaction [the compound results in increased negative regulation of lysosomal protein catabolic process], in Bone Marrow, Cell Line, Tumor (PMID 38488668)
- [the compound results in increased abundance of 2-ethyl-5-carboxypentyl phthalate] which results in increased negative regulation of miRNA transcription, in Semen, Extracellular Vesicles (PMID 37003585)
- [the compound results in increased abundance of the compound metabolite] which results in increased negative regulation of miRNA transcription, in Semen, Extracellular Vesicles (PMID 37003585)
- [the compound results in increased abundance of mono(2-ethyl-5-oxohexyl)phthalate] which results in increased negative regulation of miRNA transcription, in Semen, Extracellular Vesicles (PMID 37003585)
- the compound results in increased negative regulation of mitotic cell cycle, in Embryoid Bodies, Cell Line (PMID 31163220)
- the compound results in increased negative regulation of prolactin secretion, in Fetal Blood (PMID 25296284)
- the compound results in increased negative regulation of superoxide dismutase activity, in Embryo, Mammalian, Kidney, Cell Line, Transformed (PMID 33120273)
- [the compound results in increased abundance of mono-(2-ethylhexyl)phthalate] which results in increased negative regulation of testosterone biosynthetic process, in Plasma (PMID 24140385)
- [the compound metabolite affects negative regulation of thyroid hormone generation] which results in decreased abundance of Thyroxine, in Serum (PMID 25596636)
- [[the compound results in increased abundance of 2-ethyl-5-carboxypentyl phthalate] which affects negative regulation of thyroid hormone generation] which results in decreased abundance of Thyroxine, in Serum (PMID 34708313)
- [[the compound results in increased abundance of 2-ethyl-5-carboxypentyl phthalate] which affects negative regulation of thyroid hormone generation] which results in decreased secretion of and results in decreased abundance of Triiodothyronine, in Serum (PMID 38042133)
- [[the compound results in increased abundance of 2-ethyl-5-carboxypentyl phthalate] which results in increased negative regulation of thyroid hormone generation] which results in decreased abundance of Triiodothyronine, in Serum (PMID 29734584)
- [[the compound results in increased abundance of mono(2-ethyl-5-hydroxyhexyl) phthalate] which affects negative regulation of thyroid hormone generation] which results in decreased abundance of Thyroxine, in Serum (PMID 34708313)
- [[the compound results in increased abundance of mono(2-ethyl-5-hydroxyhexyl) phthalate] which affects negative regulation of thyroid hormone generation] which results in decreased secretion of and results in decreased abundance of Thyroxine, in Serum (PMID 38042133)
- [[the compound results in increased abundance of mono(2-ethyl-5-oxohexyl)phthalate] which affects negative regulation of thyroid hormone generation] which results in decreased abundance of Thyroxine, in Serum (PMID 34708313)
- [[the compound results in increased abundance of mono-(2-ethylhexyl)phthalate] which affects negative regulation of thyroid hormone generation] which results in decreased secretion of and results in decreased abundance of Thyroxine, in Serum (PMID 38042133)
- [[the compound results in increased abundance of mono-(2-ethylhexyl)phthalate] which affects negative regulation of thyroid hormone generation] which results in decreased secretion of and results in decreased abundance of Triiodothyronine, in Serum (PMID 38042133)
- [[the compound results in increased abundance of mono-(2-ethylhexyl)phthalate] which affects negative regulation of thyroid hormone generation] which results in decreased secretion of TRH protein, in Serum (PMID 38042133)
- [[the compound results in increased abundance of mono(2-ethyl-5-oxohexyl)phthalate] which results in increased negative regulation of thyroid-stimulating hormone secretion] which results in decreased secretion of TSHB protein, in Serum (PMID 29734584)
- the compound results in decreased oocyte maturation, in Oocytes (PMID 26545148)
- the compound results in decreased palmitic acid biosynthetic process, in Brain, Epithelial Cells, Cell Line, Tumor (PMID 37734194)
- [bisphenol A co-treated with the compound] results in decreased phagocytosis, in Macrophages, Cell Line, Tumor (PMID 26133781)
- [the compound co-treated with 4-tert-octylphenol] results in decreased phagocytosis, in Macrophages, Cell Line, Tumor (PMID 26133781)
- the compound results in decreased phagocytosis, in Macrophages, Cell Line, Tumor (PMID 26133781)
- [shuanghuang shengbai affects phthalate metabolic process] which affects the abundance of the compound, in Lung, Cell Line, Tumor, Serum (PMID 36933457)
- the compound results in increased positive regulation of apoptotic process, in Hep G2 Cells (PMID 31228551)
- the compound results in increased positive regulation of apoptotic process, in Brain, Epithelial Cells, Cell Line, Tumor (PMID 37734194)
- the compound results in increased positive regulation of apoptotic process, in Bone Marrow, Cell Line, Tumor (PMID 38488668)
- KLF7 protein promotes the reaction [the compound results in increased positive regulation of apoptotic process], in Brain, Epithelial Cells, Cell Line, Tumor (PMID 37734194)
- TFEB protein inhibits the reaction [the compound results in increased positive regulation of apoptotic process], in Bone Marrow, Cell Line, Tumor (PMID 38488668)
- the compound results in increased positive regulation of base-excision repair, in Embryo, Mammalian, Kidney, Cell Line, Transformed (PMID 33120273)
- the compound results in increased positive regulation of cell migration, in Brain, Epithelial Cells, Cell Line, Tumor (PMID 37734194)
- the compound results in increased positive regulation of cell migration, in Uterus, Endometrium, Epithelial Cells (PMID 36232341)
- the compound results in increased positive regulation of cell migration, in A549 Cells (PMID 33229049)
- GW 4869 inhibits the reaction [the compound results in increased positive regulation of cell migration], in A549 Cells (PMID 33229049)
- 2-(4-morpholinyl)-8-phenyl-4H-1-benzopyran-4-one inhibits the reaction [the compound affects positive regulation of cell population proliferation], in Liver, Cell Line, Tumor (PMID 23793038)
- 3-(4-methylphenylsulfonyl)-2-propenenitrile inhibits the reaction [the compound results in increased positive regulation of cell population proliferation], in Hep G2 Cells (PMID 28412506)
- the compound affects positive regulation of cell population proliferation, in Liver, Cell Line, Tumor (PMID 23793038)
- the compound inhibits the reaction [Vincristine results in decreased positive regulation of cell population proliferation], in MCF-7 Cells (PMID 35263089)
- the compound results in decreased positive regulation of cell population proliferation, in Prostate, Cell Line, Tumor (PMID 25369342)
- the compound results in increased positive regulation of cell population proliferation, in Hep G2 Cells (PMID 28412506)
- the compound results in increased positive regulation of cell population proliferation, in Brain, Epithelial Cells, Cell Line, Tumor (PMID 37734194)
- KLF7 protein inhibits the reaction [the compound results in increased positive regulation of cell population proliferation], in Brain, Epithelial Cells, Cell Line, Tumor (PMID 37734194)
- 2-(4-morpholinyl)-8-phenyl-4H-1-benzopyran-4-one inhibits the reaction [the compound affects positive regulation of cellular response to oxidative stress], in Liver, Cell Line, Tumor (PMID 23793038)
- the compound affects positive regulation of DNA replication, in Liver, Cell Line, Tumor (PMID 23793038)
- PPARA gene inhibits the reaction [PPARA gene mutant form inhibits the reaction [the compound results in increased positive regulation of eating behavior]] (PMID 30660623)
- the compound results in increased positive regulation of epithelial to mesenchymal transition, in A549 Cells (PMID 33229049)
- GW 4869 inhibits the reaction [the compound results in increased positive regulation of epithelial to mesenchymal transition], in A549 Cells (PMID 33229049)
- the compound results in increased positive regulation of estradiol secretion, in Placenta, Cell Line, Tumor (PMID 31771930)
- the compound results in increased positive regulation of estradiol secretion, in Adrenal Glands, Cell Line, Tumor (PMID 30769184)
- the compound results in increased positive regulation of inflammatory response, in Adipocytes, Cell Line (PMID 33846374)
- [[the compound results in increased abundance of mono-(2-ethylhexyl)phthalate] which results in increased positive regulation of interleukin-33 production] which results in increased secretion of IL33 protein, in Fetal Blood (PMID 37545493)
- the compound results in increased positive regulation of lipid storage, in Hepatocytes, Cell Line, Tumor (PMID 32353385)
- 2-(4-morpholinyl)-8-phenyl-4H-1-benzopyran-4-one inhibits the reaction [the compound affects positive regulation of mitochondrial membrane potential], in Liver, Cell Line, Tumor (PMID 23793038)
- the compound affects positive regulation of mitochondrial membrane potential, in Liver, Cell Line, Tumor (PMID 23793038)
- the compound affects positive regulation of mitotic cell cycle phase transition, in Liver, Cell Line, Tumor (PMID 23793038)
- the compound results in increased positive regulation of necrotic cell death, in Brain, Epithelial Cells, Cell Line, Tumor (PMID 37734194)
- 2-(4-morpholinyl)-8-phenyl-4H-1-benzopyran-4-one inhibits the reaction [the compound affects positive regulation of phosphatidylinositol 3-kinase signaling], in Liver, Cell Line, Tumor (PMID 23793038)
- the compound affects positive regulation of phosphatidylinositol 3-kinase signaling, in Liver, Cell Line, Tumor (PMID 23793038)
- [diethyl phthalate co-treated with the compound co-treated with Dibutyl Phthalate co-treated with diisononyl phthalate co-treated with diisobutyl phthalate co-treated with butylbenzyl phthalate] inhibits the reaction [CGA protein results in increased positive regulation of progesterone biosynthetic process], in Ovary, Granulosa Cells (PMID 37552060)
- the compound results in increased positive regulation of progesterone secretion, in Placenta, Cell Line, Tumor (PMID 31771930)
- 2-(4-morpholinyl)-8-phenyl-4H-1-benzopyran-4-one inhibits the reaction [the compound affects positive regulation of protein kinase B signaling], in Liver, Cell Line, Tumor (PMID 23793038)
- the compound affects positive regulation of protein kinase B signaling, in Liver, Cell Line, Tumor (PMID 23793038)
- 4-methyl-N1-(3-phenylpropyl)benzene-1,2-diamine inhibits the reaction [the compound results in increased positive regulation of pyroptosis], in Ovary, Granulosa Cells, Cell Line, Tumor (PMID 36774801)
- the compound results in increased positive regulation of pyroptosis, in Ovary, Granulosa Cells, Cell Line, Tumor (PMID 36774801)
- SLC39A5 protein promotes the reaction [the compound results in increased positive regulation of pyroptosis], in Ovary, Granulosa Cells, Cell Line, Tumor (PMID 36774801)
- the compound inhibits the reaction [Camptothecin results in increased positive regulation of reactive oxygen species biosynthetic process], in MCF-7 Cells (PMID 30720231)
- the compound results in increased positive regulation of reactive oxygen species biosynthetic process, in Embryo, Mammalian, Kidney, Cell Line, Transformed (PMID 33120273)
- ESR1 promotes the reaction [the compound inhibits the reaction [Camptothecin results in increased positive regulation of reactive oxygen species biosynthetic process]], in MCF-7 Cells (PMID 30720231)
- the compound results in increased positive regulation of response to oxidative stress, in Embryo, Mammalian, Kidney, Cell Line, Transformed (PMID 33120273)
- the compound affects positive regulation of response to reactive oxygen species, in Liver, Cell Line, Tumor (PMID 23793038)
- [[the compound affects regulation of steroid hormone biosynthetic process] which results in increased positive regulation of steroid hormone secretion] which results in increased secretion of Androsterone, in Granulosa Cells, Cells, Cultured (PMID 31709857)
- [[the compound affects regulation of testosterone biosynthetic process] which results in increased positive regulation of testosterone secretion] which results in increased secretion of Testosterone, in Granulosa Cells, Cells, Cultured (PMID 31709857)
- the compound results in increased positive regulation of testosterone secretion, in Adrenal Glands, Cell Line, Tumor (PMID 30769184)
- [[the compound results in increased abundance of 2-ethyl-5-carboxypentyl phthalate] which affects positive regulation of thyroid hormone generation] which results in increased abundance of Thyroxine, in Serum (PMID 34708313)
- [[the compound results in increased abundance of mono(2-ethyl-5-hydroxyhexyl) phthalate] which affects positive regulation of thyroid hormone generation] which results in increased abundance of Thyroxine, in Serum (PMID 34708313)
- [[the compound results in increased abundance of mono(2-ethyl-5-oxohexyl)phthalate] which affects positive regulation of thyroid hormone generation] which results in increased abundance of Thyroxine, in Serum (PMID 34708313)
- [[the compound results in increased abundance of mono-(2-ethylhexyl)phthalate] which affects positive regulation of thyroid hormone generation] which results in increased abundance of Thyroxine, in Serum (PMID 34708313)
- 2-(4-morpholinyl)-8-phenyl-4H-1-benzopyran-4-one inhibits the reaction [the compound affects positive regulation of TOR signaling], in Liver, Cell Line, Tumor (PMID 23793038)
- the compound affects positive regulation of TOR signaling, in Liver, Cell Line, Tumor (PMID 23793038)
- Asian ginseng inhibits the reaction [[the compound affects protein import into nucleus] which results in increased import of RELA protein], in Endometrium, Cell Line, Tumor (PMID 35818422)
- the compound affects protein import into nucleus, in Endometrium, Cell Line, Tumor (PMID 35818422)
- [the compound affects protein import into nucleus] which results in increased import of RELA protein, in Endometrium, Cell Line, Tumor (PMID 35818422)
- Acetylcysteine inhibits the reaction [the compound results in increased reactive oxygen species biosynthetic process], in HEK293 Cells, Intracellular Space (PMID 31112013)
- the compound results in increased reactive oxygen species biosynthetic process, in HEK293 Cells, Intracellular Space (PMID 31112013)
- Acetylcysteine inhibits the reaction [[the compound results in increased reactive oxygen species metabolic process] which results in increased abundance of Reactive Oxygen Species], in HeLa Cells (PMID 33526986)
- carvacrol inhibits the reaction [[the compound affects reactive oxygen species metabolic process] which results in increased abundance of Reactive Oxygen Species], in HEK293 Cells, Intracellular Space (PMID 35521929)
- CAT protein inhibits the reaction [[the compound results in increased reactive oxygen species metabolic process] which results in increased abundance of Reactive Oxygen Species], in HeLa Cells (PMID 33526986)
- the compound affects reactive oxygen species metabolic process, in Hep G2 Cells, Intracellular Space (PMID 34822940)
- the compound affects reactive oxygen species metabolic process, in HEK293 Cells, Intracellular Space (PMID 35521929)
- the compound affects reactive oxygen species metabolic process, in MCF-7 Cells, Intracellular Space (PMID 36328110)
- the compound affects reactive oxygen species metabolic process, in Breast, Cell Line, Tumor, Intracellular Space (PMID 36328110)
- [the compound affects reactive oxygen species metabolic process] which results in increased abundance of Reactive Oxygen Species, in Hep G2 Cells, Intracellular Space (PMID 34822940)
- [the compound affects reactive oxygen species metabolic process] which results in increased abundance of Reactive Oxygen Species, in HEK293 Cells, Intracellular Space (PMID 35521929)
- [the compound affects reactive oxygen species metabolic process] which results in increased abundance of Reactive Oxygen Species, in MCF-7 Cells, Intracellular Space (PMID 36328110)
- [the compound affects reactive oxygen species metabolic process] which results in increased abundance of Reactive Oxygen Species, in Breast, Cell Line, Tumor, Intracellular Space (PMID 36328110)
- the compound results in increased reactive oxygen species metabolic process, in HeLa Cells (PMID 33526986)
- [the compound results in increased reactive oxygen species metabolic process] which results in increased abundance of Reactive Oxygen Species, in HeLa Cells (PMID 33526986)
- Thymol inhibits the reaction [[the compound affects reactive oxygen species metabolic process] which results in increased abundance of Reactive Oxygen Species], in HEK293 Cells, Intracellular Space (PMID 35521929)
- [[the compound results in increased abundance of 2-ethyl-5-carboxypentyl phthalate] which affects regulation of cholesterol metabolic process] which affects the abundance of Cholesterol, in Serum (PMID 37093692)
- [[the compound results in increased abundance of mono(2-ethyl-5-hydroxyhexyl) phthalate] which affects regulation of cholesterol metabolic process] which affects the abundance of Cholesterol, in Serum (PMID 37093692)
- [[the compound results in increased abundance of mono(2-ethyl-5-oxohexyl)phthalate] which affects regulation of cholesterol metabolic process] which affects the abundance of Cholesterol, in Serum (PMID 37093692)
- [[the compound results in increased abundance of mono-(2-ethylhexyl)phthalate] which affects regulation of cholesterol metabolic process] which affects the abundance of Cholesterol, in Serum (PMID 37093692)
- the compound affects regulation of generation of precursor metabolites and energy, in Serum (PMID 36516674)
- the compound affects regulation of glomerular filtration, in Kidney (PMID 32645486)
- [the compound results in increased abundance of 2-ethyl-5-carboxypentyl phthalate] which affects regulation of glomerular filtration, in Kidney (PMID 32645486)
- [the compound results in increased abundance of mono(2-ethyl-5-hydroxyhexyl) phthalate] which affects regulation of glomerular filtration, in Kidney (PMID 32645486)
- [the compound co-treated with diisononyl phthalate co-treated with butylbenzyl phthalate co-treated with lead nitrate co-treated with Mercury] affects regulation of glutathione biosynthetic process, in Liver, Hepatocytes, Cell Line (PMID 32949613)
- the compound affects regulation of heart rate, in Embryonic Stem Cells, Myocytes, Cardiac (PMID 25799571)
- the compound affects regulation of inhibin secretion, in Fetal Blood (PMID 25296284)
- the compound affects regulation of mitochondrial membrane potential, in HEK293 Cells, Mitochondria (PMID 31112013)
- [the compound results in increased abundance of 2-ethyl-5-carboxypentyl phthalate] which affects regulation of ncRNA transcription, in Semen, Extracellular Vesicles (PMID 37003585)
- [the compound results in increased abundance of the compound metabolite] which affects regulation of ncRNA transcription, in Semen, Extracellular Vesicles (PMID 37003585)
- [the compound results in increased abundance of mono(2-ethyl-5-hydroxyhexyl) phthalate] which affects regulation of ncRNA transcription, in Semen, Extracellular Vesicles (PMID 37003585)
- [the compound results in increased abundance of mono(2-ethyl-5-oxohexyl)phthalate] which affects regulation of ncRNA transcription, in Semen, Extracellular Vesicles (PMID 37003585)
- [the compound results in increased abundance of mono-(2-ethylhexyl)phthalate] which affects regulation of ncRNA transcription, in Semen, Extracellular Vesicles (PMID 37003585)
- the compound affects regulation of progesterone biosynthetic process, in Fetal Blood (PMID 25296284)
- [the compound co-treated with diisononyl phthalate co-treated with butylbenzyl phthalate co-treated with lead nitrate co-treated with Mercury] affects regulation of urea metabolic process, in Liver, Hepatocytes, Cell Line (PMID 32949613)
- the compound results in decreased reproduction, in Genitalia, Female (PMID 26545148)
- the compound results in decreased respiratory system process, in Lung (PMID 30737192)
- [the compound results in increased abundance of mono(2-ethyl-5-hydroxyhexyl) phthalate] which results in decreased spermatogenesis, in Semen (PMID 18570050)
- [the compound results in increased abundance of mono(2-ethyl-5-oxohexyl)phthalate] which results in decreased spermatogenesis, in Semen (PMID 18570050)
- 2-chloro-5-nitrobenzanilide inhibits the reaction [the compound results in decreased superoxide dismutase activity], in Hepatocytes, Cell Line (PMID 28025108)
- carvacrol inhibits the reaction [the compound results in increased superoxide dismutase activity], in HEK293 Cells (PMID 35521929)
- the compound results in decreased superoxide dismutase activity, in Hepatocytes, Cell Line (PMID 28025108)
- the compound results in increased superoxide dismutase activity, in HEK293 Cells (PMID 31112013, 35521929)
- Thymol inhibits the reaction [the compound results in increased superoxide dismutase activity], in HEK293 Cells (PMID 35521929)
- [PPARA protein affects the susceptibility to the compound] which affects triglyceride metabolic process, in Liver (PMID 22792086)
- [[PPARA protein affects the susceptibility to the compound] which affects triglyceride metabolic process] which results in increased abundance of Triglycerides, in Liver (PMID 22792086)
- the compound results in increased vesicle budding from membrane, in A549 Cells (PMID 33229049)

Compound: Diethylhexyl Phthalate (MeSH D004051)
